Pathway: (R)-mevalonate biosynthesis
Organism: Picrophilus torridus (strain ATCC 700027 / DSM 9790 / JCM 10055 / NBRC 100828 / KAW 2/3)

Class: Metabolic intermediate biosynthesis

Sub-pathway: (R)-mevalonate from acetyl-CoA
Step 2 of 3: Hydroxymethylglutaryl-CoA synthase, gene PTO0384, UniProt Q6L233, EC 2.3.3.10
  acetoacetyl-CoA + acetyl-CoA + H2O => (3S)-3-hydroxy-3-methylglutaryl-CoA + CoA + H(+) [RHEA:10188]
  Function: Catalyzes the condensation of acetyl-CoA with acetoacetyl-CoA to form 3-hydroxy-3-methylglutaryl-CoA (HMG-CoA). Functions in the mevalonate (MVA) pathway leading to isopentenyl diphosphate (IPP), a key precursor for the biosynthesis of isoprenoid compounds that are building blocks of archaeal membrane lipids.
  Evidence for the pathway: by sequence model
